Regulon: EutR regulon
Organism: Rhodobacter sphaeroides 2.4.1
Source: RegPrecise 3
Regulator type: Transcription factor
Size: 8 genes in 2 operons
Method: comparative genomics reconstruction; positions are relative to the first gene's start codon
Biological process: Ethanolamine utilization
Effector: Ethanolamine
Regulator family: RpiR
Regulator locus tag: RSP_2324
Regulog: EutR - Rhodobacterales

Regulated operons:
- eutA-eutQ-eutM-eutP-eutB-eutX-eutY. Sites: GCAGTAAACATCTTAACAGC at -116 (score 4.6); GAAGAAAAATTCTTGACAGA at -87 (score 4.3). Genes: eutA (RSP_2323): COG3931: Predicted N-formylglutamate amidohydrolase; eutQ (RSP_2322): TRAP-type ethanolamine transport system, small permease component; eutM (RSP_2321): TRAP-type ethanolamine transport system, large permease component; eutP (RSP_2320): TRAP-type ethanolamine transport system, periplasmic component; eutB (RSP_2319): glutamine synthetase family protein; eutX (RSP_2318): Aldehyde dehydrogenase (EC 1.2.1.3); eutY (RSP_2317): Alcohol dehydrogenase (EC 1.1.1.1).
- eutR. Sites: TCTGTCAAGAATTTTTCTTC at -107 (score 4.3); GCTGTTAAGATGTTTACTGC at -78 (score 4.6). Genes: eutR (RSP_2324): Transcriptional regulator of ethanolamine utilization, RpiR family.
